Reaction: (R)-(+)-citronellal + NADPH = NADP(+) + (R)-alpha-terpineol
Not balanced or not checked.
Compounds:
- (R)-(+)-citronellal (MNXM5387; chebi:299), C10H18O, charge 0, SMILES CC(C)=CCC[C@@H](C)CC=O
- NADPH (MNXM738702; chebi:57783), C21H26N7O17P3, charge -4, SMILES NC(=O)C1=CN([C@@H]2O[C@H](COP(=O)([O-])OP(=O)([O-])OC[C@H]3O[C@@H](N4C=NC5=C4N=CN=C5N)[C@H](OP(=O)([O-])[O-])[C@@H]3O)[C@@H](O)[C@H]2O)C=CC1
- NADP(+) (MNXM5; chebi:58349), C21H25N7O17P3, charge -3, SMILES NC(=O)C1=CC=C[N+]([C@@H]2O[C@H](COP(=O)([O-])OP(=O)([O-])OC[C@H]3O[C@@H](N4C=NC5=C4N=CN=C5N)[C@H](OP(=O)([O-])[O-])[C@@H]3O)[C@@H](O)[C@H]2O)=C1
- (R)-alpha-terpineol (MNXM734482; chebi:300), C10H18O, charge 0, SMILES CC1=CC[C@H](C(C)(C)O)CC1

The same reaction in each source database:
- ModelSEED: NADP + H+ + (R)-(+)-alpha-Terpineol = NADPH + (R)-(+)-Citronellal

Names: alcohol dehydrogenase [NAD(P)+]; ALCOHOL-DEHYDROGENASE-NADP+-RXN.c.metaexp.CPD-12885_CPD-14023_NADP_NADPH; alcohol dehydrogenase [NAD(P)]; alcohol:NAD(P)+ oxidoreductase; aldehyde reductase (NADPH/NADH); retinal reductase; alcohol dehydrogenase [NAD(P)(+)]
EC numbers: 1.1.1.71 (alcohol dehydrogenase [NAD(P)(+)])
Source identifiers: ModelSEED rxn35935
MetaNetX MNXR181270
